Pathway figure: Differences between the elimination of early and late transition metals: DFT mechanistic insights into the titanium-catalyzed synthesis of pyrroles from alkynes and diazenes †Electronic supplementary information (ESI) available: Additional computational results, energies, and Cartesian coordinates of the optimized structures. See DOI: 10.1039/c6sc04456e Click here for additional data file.
Paper: Differences between the elimination of early and late transition metals: DFT mechanistic insights into the titanium-catalyzed synthesis of pyrroles from alkynes and diazenes †Electronic supplementary information (ESI) available: Additional computational results, energies, and Cartesian coordinates of the optimized structures. See DOI: 10.1039/c6sc04456e Click here for additional data file.  . Jiandong Guo, et al. Chem Sci. 2017 Mar 1;8(3):2413-2425. PMC5369339, F3

Caption: . Comparisons of Ti- and Pd-eliminations. (A) Pathway for the C–N bond formation state omitted in Pd-catalyzed C–C bond formation via reductive elimination. (C) Pd-catalyzed C–N bond formation via reductive elimination when replacing TiCl2Py in IM3 with Pd(CNtBu)2. Key bond lengths are given in angstroms. The optimized structures of all the stationary points are displayed in Fig. S7. .
